MNXR104050: RN0022

Reaction: 4,5-Dihydroxybenzo[a]pyrene = Benzo[a]pyrene-4,5-oxide + H2O
Not balanced or not checked.
Compounds:
- 4,5-Dihydroxybenzo[a]pyrene (MNXM10149; chebi:81630), C20H12O2, charge 0, SMILES OC1=C(O)C2=CC3=C(C=CC=C3)C3=CC=C4C=CC=C1C4=C23
- Benzo[a]pyrene-4,5-oxide (MNXM7104; chebi:34560), C20H12O, charge 0, SMILES C1=CC2=CC=C3C4=C(C=CC=C4)C=C4C3=C2C(=C1)C1OC41
- H2O (WATER; mnx:WATER), H2O, charge 0, SMILES [H]O[H]

The same reaction in each source database:
- BiGG RN0022C (RN0022): Benzo[a]pyrene-4,5-diol = H2O H2O + Benzo[a]pyrene-4,5-oxide
- BiGG RN0022R (RN0022): 2 H+ + Benzo[a]pyrene-4,5-diol = H2O H2O + Benzo[a]pyrene-4,5-oxide
- BiGG RN0022X (RN0022): 2 H+ + Benzo[a]pyrene-4,5-diol = H2O H2O + Benzo[a]pyrene-4,5-oxide
- VMH RN0022C: Water + Benzo[a]pyrene-4,5-oxide => 2 h + Benzo[A]Pyrene-4,5-Diol
- VMH RN0022R: Water + Benzo[a]pyrene-4,5-oxide => 2 h + Benzo[A]Pyrene-4,5-Diol
- VMH RN0022X: Water + Benzo[a]pyrene-4,5-oxide => 2 h + Benzo[A]Pyrene-4,5-Diol
